Pathway figure: Integrated Analysis of Copy Number Variation and Genome-Wide Expression Profiling in Colorectal Cancer Tissues
Paper: Integrated Analysis of Copy Number Variation and Genome-Wide Expression Profiling in Colorectal Cancer Tissues. Nur Zarina Ali Hassan, et al. PLoS One. 2014;9(4):e92553. PMC3973632, F5
Text mining of the figure suggests these Homo sapiens genes: SMAD4, MDM2, SKP2, BUB3, CDC20, BUB1, PCNA, CDK2, CDK7, CDC6, CDC45, MYT1, E2F1, CDC7, DBF4, ORC3, ORC5

Caption: Cell cycle was found to be the most significant enriched pathway (p<0.05). Genes involved (CDC25B, PCNA and p107/RBL1) shown in red color box indicates the genes to have gain in CN and increased level of expression.
